L-valine biosynthesis in Streptococcus pneumoniae (strain Hungary19A-6)

Class: Amino-acid biosynthesis

Sub-pathway: L-valine from pyruvate
Step 2 of 4: Ketol-acid reductoisomerase (NADP(+)), gene ilvC (SPH_0553), UniProt B1I9N6, EC 1.1.1.86
  (2R)-2,3-dihydroxy-3-methylbutanoate + NADP(+) = (2S)-2-acetolactate + NADPH + H(+) [RHEA:22068]
  (2R,3R)-2,3-dihydroxy-3-methylpentanoate + NADP(+) = (S)-2-ethyl-2-hydroxy-3-oxobutanoate + NADPH + H(+) [RHEA:13493]
  Cofactors: Mg(2+)
  Evidence for the pathway: by sequence model
Step 3 of 4: Dihydroxy-acid dehydratase, gene ilvD (SPH_2318), UniProt B1I9U2, EC 4.2.1.9
  (2R)-2,3-dihydroxy-3-methylbutanoate => 3-methyl-2-oxobutanoate + H2O [RHEA:24809]
  (2R,3R)-2,3-dihydroxy-3-methylpentanoate => (S)-3-methyl-2-oxopentanoate + H2O [RHEA:27694]
  Cofactors: [2Fe-2S] cluster, Mg(2+)
  Function: Functions in the biosynthesis of branched-chain amino acids. Catalyzes the dehydration of (2R,3R)-2,3-dihydroxy-3-methylpentanoate (2,3-dihydroxy-3-methylvalerate) into 2-oxo-3-methylpentanoate (2-oxo-3-methylvalerate) and of (2R)-2,3-dihydroxy-3-methylbutanoate (2,3-dihydroxyisovalerate) into 2-oxo-3-methylbutanoate (2-oxoisovalerate), the penultimate precursor to L-isoleucine and L-valine, respectively.
  Evidence for the pathway: by sequence model
